TRP4 (SGD:S000002762)
Organism: Saccharomyces cerevisiae S288C
Type: Gene Ontology causal activity model

Annotated activities:
- TRP4 has anthranilate phosphoribosyltransferase activity [PMID 2428012]
- TRP4 acts in L-tryptophan biosynthetic process [PMID 10790693]
Other statements:
- TRP4 (located in cytoplasm) [PMID 14562095]
- TRP4 (located in nucleus) [PMID 14562095]